One subsystem of iECH74115_1262, a genome-scale metabolic model of Escherichia coli O157:H7 str. EC4115: 271 reactions and 6 genes (part 2 of 2).

135. L-glutamate transport via diffusion (extracellular to periplasm)
   L-Glutamate [extracellular space] ⇌ L-Glutamate [periplasm]
   Genes: phoE [ECH74115_0286] or ompF [ECH74115_1090] or ompC [ECH74115_3353]

136. Glyceraldehyde transport via diffusion (extracellular to periplasm)
   D-Glyceraldehyde [extracellular space] ⇌ D-Glyceraldehyde [periplasm]
   Genes: phoE [ECH74115_0286] or ompF [ECH74115_1090] or ompC [ECH74115_3353]

137. Glycine betaine transport via diffusion (extracellular to periplasm)
   Glycine betaine [extracellular space] ⇌ Glycine betaine [periplasm]
   Genes: phoE [ECH74115_0286] or ompF [ECH74115_1090] or ompC [ECH74115_3353]

138. GMP transport via diffusion (extracellular to periplasm)
   GMP [extracellular space] ⇌ GMP [periplasm]
   Genes: ompC [ECH74115_3353] or phoE [ECH74115_0286] or ompF [ECH74115_1090]

139. Glycerol-2-phosphate transport via diffusion (extracellular to periplasm)
   Glycerol 2-phosphate [extracellular space] ⇌ Glycerol 2-phosphate [periplasm]
   Genes: ompC [ECH74115_3353] or phoE [ECH74115_0286] or ompF [ECH74115_1090]

140. Glutathione transport via diffusion (extracellular to periplasm)
   Reduced glutathione [extracellular space] ⇌ Reduced glutathione [periplasm]
   Genes: phoE [ECH74115_0286] or ompF [ECH74115_1090] or ompC [ECH74115_3353]

141. L-histidine transport via diffusion (extracellular to periplasm)
   L-Histidine [extracellular space] ⇌ L-Histidine [periplasm]
   Genes: phoE [ECH74115_0286] or ompF [ECH74115_1090] or ompC [ECH74115_3353]

142. Guanosine transport via diffusion (extracellular to periplasm)
   Guanosine [extracellular space] ⇌ Guanosine [periplasm]
   Genes: phoE [ECH74115_0286] or ompF [ECH74115_1090] or ompC [ECH74115_3353]

143. L-homoserine transport via diffusion (extracellular to periplasm)
   L-Homoserine [extracellular space] ⇌ L-Homoserine [periplasm]
   Genes: phoE [ECH74115_0286] or ompF [ECH74115_1090] or ompC [ECH74115_3353]

144. Glutathione (ox) transport via diffusion (extracellular to periplasm)
   Oxidized glutathione [extracellular space] ⇌ Oxidized glutathione [periplasm]
   Genes: phoE [ECH74115_0286] or ompF [ECH74115_1090] or ompC [ECH74115_3353]

145. 3-(3-hydroxyphenyl)propionate transport via diffusion (extracellular to periplasm)
   3-(3-hydroxy-phenyl)propionate [extracellular space] ⇌ 3-(3-hydroxy-phenyl)propionate [periplasm]
   Genes: ompF [ECH74115_1090] or ompC [ECH74115_3353] or phoE [ECH74115_0286]

146. L-isoleucine transport via diffusion (extracellular to periplasm)
   L-Isoleucine [extracellular space] ⇌ L-Isoleucine [periplasm]
   Genes: phoE [ECH74115_0286] or ompF [ECH74115_1090] or ompC [ECH74115_3353]

147. Hexanoate transport via diffusion (extracellular to periplasm)
   Hexanoate (n-C6:0) [extracellular space] ⇌ Hexanoate (n-C6:0) [periplasm]
   Genes: ompC [ECH74115_3353] or phoE [ECH74115_0286] or ompF [ECH74115_1090]

148. IMP transport via diffusion (extracellular to periplasm)
   IMP [extracellular space] ⇌ IMP [periplasm]
   Genes: phoE [ECH74115_0286] or ompF [ECH74115_1090] or ompC [ECH74115_3353]

149. Indole transport via diffusion (extracellular to periplasm)
   Indole [extracellular space] ⇌ Indole [periplasm]
   Genes: phoE [ECH74115_0286] or ompF [ECH74115_1090] or ompC [ECH74115_3353]

150. Hypoxanthine transport via diffusion (extracellular to periplasm)
   Hypoxanthine [extracellular space] ⇌ Hypoxanthine [periplasm]
   Genes: phoE [ECH74115_0286] or ompF [ECH74115_1090] or ompC [ECH74115_3353]

151. Proton transport via diffusion (extracellular to periplasm)
   H+ [extracellular space] ⇌ H+ [periplasm]
   Genes: ompF [ECH74115_1090] or ompC [ECH74115_3353] or phoE [ECH74115_0286]

152. Inositol transport via diffusion (extracellular to periplasm)
   Myo-Inositol [extracellular space] ⇌ Myo-Inositol [periplasm]
   Genes: phoE [ECH74115_0286] or ompF [ECH74115_1090] or ompC [ECH74115_3353]

153. GTP transport via diffusion (extracellular to periplasm)
   GTP [extracellular space] ⇌ GTP [periplasm]
   Genes: phoE [ECH74115_0286] or ompF [ECH74115_1090] or ompC [ECH74115_3353]

154. Isethionate transport via diffusion (extracellular to periplasm)
   Isethionic acid [extracellular space] ⇌ Isethionic acid [periplasm]
   Genes: phoE [ECH74115_0286] or ompF [ECH74115_1090] or ompC [ECH74115_3353]

155. L-idonate transport via diffusion (extracellular to periplasm)
   L-Idonate [extracellular space] ⇌ L-Idonate [periplasm]
   Genes: phoE [ECH74115_0286] or ompF [ECH74115_1090] or ompC [ECH74115_3353]

156. L-alanyl-L-glutamate transport via diffusion (extracellular to periplasm)
   L-alanine-L-glutamate [extracellular space] ⇌ L-alanine-L-glutamate [periplasm]
   Genes: ompC [ECH74115_3353] or phoE [ECH74115_0286] or ompF [ECH74115_1090]

157. Lactose transport via diffusion (extracellular to periplasm)
   Lactose [extracellular space] ⇌ Lactose [periplasm]
   Genes: phoE [ECH74115_0286] or ompF [ECH74115_1090] or ompC [ECH74115_3353]

158. Potassium transport via diffusion (extracellular to periplasm)
   Potassium [extracellular space] ⇌ Potassium [periplasm]
   Genes: phoE [ECH74115_0286] or ompF [ECH74115_1090] or ompC [ECH74115_3353]

159. L-lactate transport via diffusion (extracellular to periplasm)
   L-Lactate [extracellular space] ⇌ L-Lactate [periplasm]
   Genes: ompF [ECH74115_1090] or ompC [ECH74115_3353] or phoE [ECH74115_0286]

160. L-leucine transport via diffusion (extracellular to periplasm)
   L-Leucine [extracellular space] ⇌ L-Leucine [periplasm]
   Genes: phoE [ECH74115_0286] or ompF [ECH74115_1090] or ompC [ECH74115_3353]

161. L-alanyl-D-glutamate transport via diffusion (extracellular to periplasm)
   L-alanine-D-glutamate [extracellular space] ⇌ L-alanine-D-glutamate [periplasm]
   Genes: ompC [ECH74115_3353] or phoE [ECH74115_0286] or ompF [ECH74115_1090]

162. Lipoate transport via diffusion (extracellular to periplasm)
   Lipoate [extracellular space] ⇌ Lipoate [periplasm]
   Genes: ompC [ECH74115_3353] or ompF [ECH74115_1090] or phoE [ECH74115_0286]

163. Hydrogen peroxide transport via diffusion (external)
   Hydrogen peroxide [extracellular space] ⇌ Hydrogen peroxide [periplasm]
   Genes: phoE [ECH74115_0286] or ompF [ECH74115_1090] or ompC [ECH74115_3353]

164. H2O transport via diffusion (extracellular to periplasm)
   H2O [extracellular space] ⇌ H2O [periplasm]
   Genes: ompA [ECH74115_1121] or ECH74115_5321 or ompC [ECH74115_3353] or phoE [ECH74115_0286] or ompG [ECH74115_1964] or ompF [ECH74115_1090] (can also be spontaneous)

165. L-lysine transport via diffusion (extracellular to periplasm)
   L-Lysine [extracellular space] ⇌ L-Lysine [periplasm]
   Genes: phoE [ECH74115_0286] or ompF [ECH74115_1090] or ompC [ECH74115_3353]

166. Malate transport via diffusion (extracellular to periplasm)
   L-Malate [extracellular space] ⇌ L-Malate [periplasm]
   Genes: phoE [ECH74115_0286] or ompF [ECH74115_1090] or ompC [ECH74115_3353]

167. L-Lyxose transport via diffusion (extracellular to periplasm)
   L-Lyxose [extracellular space] ⇌ L-Lyxose [periplasm]
   Genes: phoE [ECH74115_0286] or ompF [ECH74115_1090] or ompC [ECH74115_3353]

168. Mannose 6-phosphate transport via diffusion (extracellular to periplasm)
   D-Mannose 6-phosphate [extracellular space] ⇌ D-Mannose 6-phosphate [periplasm]
   Genes: phoE [ECH74115_0286] or ompF [ECH74115_1090] or ompC [ECH74115_3353]

169. 2-O-alpha-mannosyl-D-glycerate transport via diffusion (extracellular to periplasm)
   2(alpha-D-Mannosyl)-D-glycerate [extracellular space] ⇌ 2(alpha-D-Mannosyl)-D-glycerate [periplasm]
   Genes: phoE [ECH74115_0286] or ompF [ECH74115_1090] or ompC [ECH74115_3353]

170. D-mannose transport via diffusion (extracellular to periplasm)
   D-Mannose [extracellular space] ⇌ D-Mannose [periplasm]
   Genes: phoE [ECH74115_0286] or ompF [ECH74115_1090] or ompC [ECH74115_3353]

171. D-Malate transport via diffusion (extracellular to periplasm)
   D-Malate [extracellular space] ⇌ D-Malate [periplasm]
   Genes: ompC [ECH74115_3353] or phoE [ECH74115_0286] or ompF [ECH74115_1090]

172. H2s transport via diffusion (extracellular to periplasm)
   Hydrogen sulfide [extracellular space] ⇌ Hydrogen sulfide [periplasm]
   Genes: phoE [ECH74115_0286] or ompF [ECH74115_1090] or ompC [ECH74115_3353]

173. L-methionine S-oxide diffusion (extracellular)
   L-Methionine Sulfoxide [extracellular space] ⇌ L-Methionine Sulfoxide [periplasm]
   Genes: phoE [ECH74115_0286] or ompF [ECH74115_1090] or ompC [ECH74115_3353]

174. Hydrogen transport via diffusion (extracellular to periplasm)
   Hydrogen [extracellular space] ⇌ Hydrogen [periplasm]
   Genes: phoE [ECH74115_0286] or ompF [ECH74115_1090] or ompC [ECH74115_3353]

175. L-methionine R-oxide diffusion (extracellular)
   L-methionine-R-sulfoxide [extracellular space] ⇌ L-methionine-R-sulfoxide [periplasm]
   Genes: phoE [ECH74115_0286] or ompF [ECH74115_1090] or ompC [ECH74115_3353]

176. L-methionine transport via diffusion (extracellular to periplasm)
   L-Methionine [extracellular space] ⇌ L-Methionine [periplasm]
   Genes: phoE [ECH74115_0286] or ompF [ECH74115_1090] or ompC [ECH74115_3353]

177. Magnesium (Mg+2) transport via diffusion (extracellular to periplasm)
   Magnesium [extracellular space] ⇌ Magnesium [periplasm]
   Genes: phoE [ECH74115_0286] or ompF [ECH74115_1090] or ompC [ECH74115_3353]

178. Melibiose transport via diffusion (extracellular to periplasm)
   Melibiose [extracellular space] ⇌ Melibiose [periplasm]
   Genes: phoE [ECH74115_0286] or ompF [ECH74115_1090] or ompC [ECH74115_3353]

179. Methanol transport via diffusion (extracellular to periplasm)
   Methanol [extracellular space] ⇌ Methanol [periplasm]
   Genes: ompF [ECH74115_1090] or ompC [ECH74115_3353] or phoE [ECH74115_0286]

180. D-methionine transport via diffusion (extracellular to periplasm)
   D-Methionine [extracellular space] ⇌ D-Methionine [periplasm]
   Genes: phoE [ECH74115_0286] or ompF [ECH74115_1090] or ompC [ECH74115_3353]

181. Minocycline transport via diffusion (extracellular to periplasm)
   Minocycline [extracellular space] ⇌ Minocycline [periplasm]
   Genes: ompC [ECH74115_3353] or ompF [ECH74115_1090] or phoE [ECH74115_0286]

182. Molybdate transport via diffusion (extracellular to periplasm)
   Molybdate [extracellular space] ⇌ Molybdate [periplasm]
   Genes: phoE [ECH74115_0286] or ompF [ECH74115_1090] or ompC [ECH74115_3353]

183. Methanesulfonate transport via diffusion (extracellular to periplasm)
   Methanesulfonate [extracellular space] ⇌ Methanesulfonate [periplasm]
   Genes: phoE [ECH74115_0286] or ompF [ECH74115_1090] or ompC [ECH74115_3353]

184. S-methyl-L-methionine transport via diffusion (extracellular to periplasm)
   S-Methyl-L-methionine [extracellular space] ⇌ S-Methyl-L-methionine [periplasm]
   Genes: phoE [ECH74115_0286] or ompF [ECH74115_1090] or ompC [ECH74115_3353]

185. Nitrious oxide transport via diffusion (extracellular to periplasm)
   Nitrous oxide [extracellular space] ⇌ Nitrous oxide [periplasm]
   Genes: phoE [ECH74115_0286] or ompF [ECH74115_1090] or ompC [ECH74115_3353]

186. Mannitol transport via diffusion (extracellular to periplasm)
   D-Mannitol [extracellular space] ⇌ D-Mannitol [periplasm]
   Genes: phoE [ECH74115_0286] or ompF [ECH74115_1090] or ompC [ECH74115_3353]

187. Nicotinic acid transport via diffusion (extracellular to periplasm)
   Nicotinate [extracellular space] ⇌ Nicotinate [periplasm]
   Genes: phoE [ECH74115_0286] or ompF [ECH74115_1090] or ompC [ECH74115_3353]

188. Manganese (Mn+2) transport via diffusion (extracellular to periplasm)
   Manganese [extracellular space] ⇌ Manganese [periplasm]
   Genes: phoE [ECH74115_0286] or ompF [ECH74115_1090] or ompC [ECH74115_3353]

189. Sodium transport via diffusion (extracellular to periplasm)
   Sodium [extracellular space] ⇌ Sodium [periplasm]
   Genes: phoE [ECH74115_0286] or ompF [ECH74115_1090] or ompC [ECH74115_3353]

190. Ammonia transport via diffusion (extracellular to periplasm)
   Ammonium [extracellular space] ⇌ Ammonium [periplasm]
   Genes: phoE [ECH74115_0286] or ompF [ECH74115_1090] or ompC [ECH74115_3353]

191. 3-hydroxycinnamic acid transport via diffusion (extracellular to periplasm)
   3-hydroxycinnamic acid [extracellular space] ⇌ 3-hydroxycinnamic acid [periplasm]
   Genes: phoE [ECH74115_0286] or ompF [ECH74115_1090] or ompC [ECH74115_3353]

192. Nickel transport via diffusion (extracellular to periplasm)
   Nickel [extracellular space] ⇌ Nickel [periplasm]
   Genes: phoE [ECH74115_0286] or ompF [ECH74115_1090] or ompC [ECH74115_3353]

193. NMN transport via diffusion (extracellular to periplasm)
   NMN [extracellular space] ⇌ NMN [periplasm]
   Genes: phoE [ECH74115_0286] or ompF [ECH74115_1090] or ompC [ECH74115_3353]

194. Nitrite transport via diffusion (extracellular to periplasm)
   Nitrite [extracellular space] ⇌ Nitrite [periplasm]
   Genes: phoE [ECH74115_0286] or ompF [ECH74115_1090] or ompC [ECH74115_3353]

195. Nitrate transport via diffusion (extracellular to periplasm)
   Nitrate [extracellular space] ⇌ Nitrate [periplasm]
   Genes: phoE [ECH74115_0286] or ompF [ECH74115_1090] or ompC [ECH74115_3353]

196. Nitric oxide transport via diffusion (extracellular to periplasm)
   Nitric oxide [extracellular space] ⇌ Nitric oxide [periplasm]
   Genes: phoE [ECH74115_0286] or ompF [ECH74115_1090] or ompC [ECH74115_3353]

197. Octanoate transport via diffusion (extracellular to periplasm)
   Octanoate (n-C8:0) [extracellular space] ⇌ Octanoate (n-C8:0) [periplasm]
   Genes: phoE [ECH74115_0286] or ompF [ECH74115_1090] or ompC [ECH74115_3353]

198. Superoxide anion transport via diffusion (extracellular to periplasm)
   Superoxide anion [extracellular space] ⇌ Superoxide anion [periplasm]
   Genes: ompC [ECH74115_3353] or phoE [ECH74115_0286] or ompF [ECH74115_1090]

199. Oxygen transport via diffusion (extracellular to periplasm)
   O2 [extracellular space] ⇌ O2 [periplasm]
   Genes: phoE [ECH74115_0286] or ompF [ECH74115_1090] or ompC [ECH74115_3353]

200. Ornithine transport via diffusion (extracellular to periplasm)
   Ornithine [extracellular space] ⇌ Ornithine [periplasm]
   Genes: phoE [ECH74115_0286] or ompF [ECH74115_1090] or ompC [ECH74115_3353]

201. Orotate transport via diffusion (extracellular to periplasm)
   Orotate [extracellular space] ⇌ Orotate [periplasm]
   Genes: ompC [ECH74115_3353] or ompF [ECH74115_1090] or phoE [ECH74115_0286]

202. Phenethylamine transport via diffusion (extracellular to periplasm)
   Phenethylamine [extracellular space] ⇌ Phenethylamine [periplasm]
   Genes: phoE [ECH74115_0286] or ompF [ECH74115_1090] or ompC [ECH74115_3353]

203. Phenethylacetaldehyde transport via diffusion (extracellular to periplasm)
   Phenylacetaldehyde [extracellular space] ⇌ Phenylacetaldehyde [periplasm]
   Genes: phoE [ECH74115_0286] or ompF [ECH74115_1090] or ompC [ECH74115_3353]

204. Mercury (Hg+2) transport via diffusion (extracellular to periplasm)
   Mercury charged 2 [extracellular space] ⇌ Mercury charged 2 [periplasm]
   Genes: phoE [ECH74115_0286] or ompF [ECH74115_1090] or ompC [ECH74115_3353]

205. L-phenylalanine transport via diffusion (extracellular to periplasm)
   L-Phenylalanine [extracellular space] ⇌ L-Phenylalanine [periplasm]
   Genes: phoE [ECH74115_0286] or ompF [ECH74115_1090] or ompC [ECH74115_3353]

206. Phosphate transport via diffusion (extracellular to periplasm)
   Phosphate [extracellular space] ⇌ Phosphate [periplasm]
   Genes: phoE [ECH74115_0286] or ompF [ECH74115_1090] or ompC [ECH74115_3353]

207. Pantothenate transport via diffusion (extracellular to periplasm)
   (R)-Pantothenate [extracellular space] ⇌ (R)-Pantothenate [periplasm]
   Genes: phoE [ECH74115_0286] or ompF [ECH74115_1090] or ompC [ECH74115_3353]

208. Propanal transport via diffusion (extracellular to periplasm)
   Propanal [extracellular space] ⇌ Propanal [periplasm]
   Genes: phoE [ECH74115_0286] or ompF [ECH74115_1090] or ompC [ECH74115_3353]

209. L-Prolinylglycine transport via diffusion (extracellular to periplasm)
   L-Prolinylglycine [extracellular space] ⇌ L-Prolinylglycine [periplasm]
   Genes: phoE [ECH74115_0286] or ompF [ECH74115_1090] or ompC [ECH74115_3353]

210. Propionate transport via diffusion
   Propionate (n-C3:0) [extracellular space] ⇌ Propionate (n-C3:0) [periplasm]
   Genes: ompF [ECH74115_1090] or ompC [ECH74115_3353] or phoE [ECH74115_0286]

211. 3-phenylpropionate transport via diffusion (extracellular to periplasm)
   Phenylpropanoate [extracellular space] ⇌ Phenylpropanoate [periplasm]
   Genes: phoE [ECH74115_0286] or ompF [ECH74115_1090] or ompC [ECH74115_3353]

212. Phosphonate transport via diffusion (extracellular to periplasm)
   Phosphonate [extracellular space] ⇌ Phosphonate [periplasm]
   Genes: phoE [ECH74115_0286] or ompF [ECH74115_1090] or ompC [ECH74115_3353]

213. Pyridoxal transport via diffusion (extracellular)
   Pyridoxal [extracellular space] ⇌ Pyridoxal [periplasm]
   Genes: ompC [ECH74115_3353] or ompF [ECH74115_1090] or phoE [ECH74115_0286]

214. L-proline transport via diffusion (extracellular to periplasm)
   L-Proline [extracellular space] ⇌ L-Proline [periplasm]
   Genes: ompC [ECH74115_3353] or phoE [ECH74115_0286] or ompF [ECH74115_1090]

215. Pyruvate transport via diffusion (extracellular to periplasm)
   Pyruvate [extracellular space] ⇌ Pyruvate [periplasm]
   Genes: phoE [ECH74115_0286] or ompF [ECH74115_1090] or ompC [ECH74115_3353]

216. Quinate transport via diffusion (extracellular to periplasm)
   Quinate [extracellular space] ⇌ Quinate [periplasm]
   Genes: ompC [ECH74115_3353] or phoE [ECH74115_0286] or ompF [ECH74115_1090]

217. Ribose 5-phosphate transport via diffusion (extracellular to periplasm)
   Alpha-D-Ribose 5-phosphate [extracellular space] ⇌ Alpha-D-Ribose 5-phosphate [periplasm]
   Genes: phoE [ECH74115_0286] or ompF [ECH74115_1090] or ompC [ECH74115_3353]

218. Psicoselysine transporter via diffusion (extracellular)
   Psicoselysine [extracellular space] ⇌ Psicoselysine [periplasm]
   Genes: ompC [ECH74115_3353] or phoE [ECH74115_0286] or ompF [ECH74115_1090]

219. Ribose transport via diffusion (extracellular to periplasm)
   D-Ribose [extracellular space] ⇌ D-Ribose [periplasm]
   Genes: phoE [ECH74115_0286] or ompF [ECH74115_1090] or ompC [ECH74115_3353]

220. L-rhamnose transport via diffusion (extracellular to periplasm)
   L-Rhamnose [extracellular space] ⇌ L-Rhamnose [periplasm]
   Genes: ompC [ECH74115_3353] or phoE [ECH74115_0286] or ompF [ECH74115_1090]

221. D-sorbitol transport via diffusion (extracellular to periplasm)
   D-Sorbitol [extracellular space] ⇌ D-Sorbitol [periplasm]
   Genes: phoE [ECH74115_0286] or ompF [ECH74115_1090] or ompC [ECH74115_3353]

222. Selenate transport via diffusion (extracellular to periplasm)
   Selenate [extracellular space] ⇌ Selenate [periplasm]
   Genes: ompF [ECH74115_1090] or ompC [ECH74115_3353] or phoE [ECH74115_0286]

223. L-serine transport via diffusion (extracellular to periplasm)
   L-Serine [extracellular space] ⇌ L-Serine [periplasm]
   Genes: phoE [ECH74115_0286] or ompF [ECH74115_1090] or ompC [ECH74115_3353]

224. Shikimate transport via diffusion (extracellular to periplasm)
   Shikimate [extracellular space] ⇌ Shikimate [periplasm]
   Genes: phoE [ECH74115_0286] or ompF [ECH74115_1090] or ompC [ECH74115_3353]

225. Selenite transport via diffusion (extracellular to periplasm)
   Selenite [extracellular space] ⇌ Selenite [periplasm]
   Genes: ompF [ECH74115_1090] or ompC [ECH74115_3353] or phoE [ECH74115_0286]

226. SO2 transport via diffusion (extracellular to periplasm)
   Sulfur dioxide [extracellular space] ⇌ Sulfur dioxide [periplasm]
   Genes: phoE [ECH74115_0286] or ompF [ECH74115_1090] or ompC [ECH74115_3353]

227. Sulfite transport via diffusion (extracellular to periplasm)
   Sulfite [extracellular space] ⇌ Sulfite [periplasm]
   Genes: phoE [ECH74115_0286] or ompF [ECH74115_1090] or ompC [ECH74115_3353]

228. D-tartrate transport via diffusion (extracellular to periplasm)
   D-tartrate [extracellular space] ⇌ D-tartrate [periplasm]
   Genes: ompC [ECH74115_3353] or phoE [ECH74115_0286] or ompF [ECH74115_1090]

229. Sulfate transport via diffusion (extracellular to periplasm)
   Sulfate [extracellular space] ⇌ Sulfate [periplasm]
   Genes: phoE [ECH74115_0286] or ompF [ECH74115_1090] or ompC [ECH74115_3353]

230. Tartrate transport via diffusion (extracellular to periplasm)
   L-tartrate [extracellular space] ⇌ L-tartrate [periplasm]
   Genes: phoE [ECH74115_0286] or ompF [ECH74115_1090] or ompC [ECH74115_3353]

231. Taurine transport via diffusion (extracellular to periplasm)
   Taurine [extracellular space] ⇌ Taurine [periplasm]
   Genes: phoE [ECH74115_0286] or ompF [ECH74115_1090] or ompC [ECH74115_3353]

232. Thiocyanate transport via diffusion (extracellular to periplasm)
   Thiocyanate [extracellular space] ⇌ Thiocyanate [periplasm]
   Genes: phoE [ECH74115_0286] or ompF [ECH74115_1090] or ompC [ECH74115_3353]

233. Spermidine transport via diffusion (extracellular to periplasm)
   Spermidine [extracellular space] ⇌ Spermidine [periplasm]
   Genes: phoE [ECH74115_0286] or ompF [ECH74115_1090] or ompC [ECH74115_3353]

234. Thymidine transport via diffusion (extracellular to periplasm)
   Thymidine [extracellular space] ⇌ Thymidine [periplasm]
   Genes: phoE [ECH74115_0286] or ompF [ECH74115_1090] or ompC [ECH74115_3353]

235. Succinate transport via diffusion (extracellular to periplasm)
   Succinate [extracellular space] ⇌ Succinate [periplasm]
   Genes: phoE [ECH74115_0286] or ompF [ECH74115_1090] or ompC [ECH74115_3353]

236. Sucrose transport transport via diffusion (extracellular to periplasm)
   Sucrose [extracellular space] ⇌ Sucrose [periplasm]
   Genes: phoE [ECH74115_0286] or ompF [ECH74115_1090] or ompC [ECH74115_3353]

237. Thiamine transport via diffusion (extracellular to periplasm)
   Thiamin [extracellular space] ⇌ Thiamin [periplasm]
   Genes: phoE [ECH74115_0286] or ompF [ECH74115_1090] or ompC [ECH74115_3353]

238. Phospho-L-threonine transport via diffusion (extracellular to periplasm)
   L-Threonine O-3-phosphate [extracellular space] ⇌ L-Threonine O-3-phosphate [periplasm]
   Genes: phoE [ECH74115_0286] or ompF [ECH74115_1090] or ompC [ECH74115_3353]

239. Sulfoaceate transport via diffusion (extracellular to periplasm)
   Sulfoacetate [extracellular space] ⇌ Sulfoacetate [periplasm]
   Genes: ompC [ECH74115_3353] or phoE [ECH74115_0286] or ompF [ECH74115_1090]

240. L-threonine transport via diffusion (extracellular to periplasm)
   L-Threonine [extracellular space] ⇌ L-Threonine [periplasm]
   Genes: phoE [ECH74115_0286] or ompF [ECH74115_1090] or ompC [ECH74115_3353]

241. Trimethylamine N-oxide transport via diffusion (extracellular to periplasm)
   Trimethylamine N-oxide [extracellular space] ⇌ Trimethylamine N-oxide [periplasm]
   Genes: phoE [ECH74115_0286] or ompF [ECH74115_1090] or ompC [ECH74115_3353]

242. Trimethylamine transport via diffusion (extracellular to periplasm)
   Trimethylamine [extracellular space] ⇌ Trimethylamine [periplasm]
   Genes: phoE [ECH74115_0286] or ompF [ECH74115_1090] or ompC [ECH74115_3353]

243. Thymine transport via diffusion (extracellular to periplasm)
   Thymine [extracellular space] ⇌ Thymine [periplasm]
   Genes: ompF [ECH74115_1090] or ompC [ECH74115_3353] or phoE [ECH74115_0286]

244. Phospho-L-serine transport via diffusion (extracellular to periplasm)
   O-Phospho-L-serine [extracellular space] ⇌ O-Phospho-L-serine [periplasm]
   Genes: phoE [ECH74115_0286] or ompF [ECH74115_1090] or ompC [ECH74115_3353]

245. UDP-N-acetyl-D-glucosamine transport via diffusion (extracellular to periplasm)
   UDP-N-acetyl-D-glucosamine [extracellular space] ⇌ UDP-N-acetyl-D-glucosamine [periplasm]
   Genes: phoE [ECH74115_0286] or ompF [ECH74115_1090] or ompC [ECH74115_3353]

246. Trehalose transport via diffusion (extracellular to periplasm)
   Trehalose [extracellular space] ⇌ Trehalose [periplasm]
   Genes: phoE [ECH74115_0286] or ompF [ECH74115_1090] or ompC [ECH74115_3353]

247. L-tryptophan transport via diffusion (extracellular to periplasm)
   L-Tryptophan [extracellular space] ⇌ L-Tryptophan [periplasm]
   Genes: phoE [ECH74115_0286] or ompF [ECH74115_1090] or ompC [ECH74115_3353]

248. UDP-N-acetyl-D-galactosamine transport via diffusion (extracellular to periplasm)
   UDP-N-acetyl-D-galactosamine [extracellular space] ⇌ UDP-N-acetyl-D-galactosamine [periplasm]
   Genes: phoE [ECH74115_0286] or ompF [ECH74115_1090] or ompC [ECH74115_3353]

249. Thiosulfate transport via diffusion (extracellular to periplasm)
   Thiosulfate [extracellular space] ⇌ Thiosulfate [periplasm]
   Genes: phoE [ECH74115_0286] or ompF [ECH74115_1090] or ompC [ECH74115_3353]

250. UDPgalactose transport via diffusion (extracellular to periplasm)
   UDPgalactose [extracellular space] ⇌ UDPgalactose [periplasm]
   Genes: phoE [ECH74115_0286] or ompF [ECH74115_1090] or ompC [ECH74115_3353]

251. Tetracycline transport via diffusion (extracellular to periplasm)
   Tetracycline [extracellular space] ⇌ Tetracycline [periplasm]
   Genes: ompC [ECH74115_3353] or ompF [ECH74115_1090] or phoE [ECH74115_0286]

252. UDP-D-glucuronate transport via diffusion (extracellular to periplasm)
   UDP-D-glucuronate [extracellular space] ⇌ UDP-D-glucuronate [periplasm]
   Genes: phoE [ECH74115_0286] or ompF [ECH74115_1090] or ompC [ECH74115_3353]

253. Tungstate transport via diffusion (extracellular to periplasm)
   Tungstate [extracellular space] ⇌ Tungstate [periplasm]
   Genes: ompC [ECH74115_3353] or phoE [ECH74115_0286] or ompF [ECH74115_1090]

254. Tyramine transport via diffusion (extracellular to periplasm)
   Tyramine [extracellular space] ⇌ Tyramine [periplasm]
   Genes: phoE [ECH74115_0286] or ompF [ECH74115_1090] or ompC [ECH74115_3353]

255. UDPglucose transport via diffusion (extracellular to periplasm)
   UDPglucose [extracellular space] ⇌ UDPglucose [periplasm]
   Genes: phoE [ECH74115_0286] or ompF [ECH74115_1090] or ompC [ECH74115_3353]

256. Phopho-L-tyrosine transport via diffusion (extracellular to periplasm)
   Phosphotyrosine [extracellular space] ⇌ Phosphotyrosine [periplasm]
   Genes: ompC [ECH74115_3353] or phoE [ECH74115_0286] or ompF [ECH74115_1090]

257. L-tyrosine transport via diffusion (extracellular to periplasm)
   L-Tyrosine [extracellular space] ⇌ L-Tyrosine [periplasm]
   Genes: phoE [ECH74115_0286] or ompF [ECH74115_1090] or ompC [ECH74115_3353]

258. UMP transport via diffusion (extracellular to periplasm)
   UMP [extracellular space] ⇌ UMP [periplasm]
   Genes: ompF [ECH74115_1090] or ompC [ECH74115_3353] or phoE [ECH74115_0286]

259. L-valine transport via diffusion (extracellular to periplasm)
   L-Valine [extracellular space] ⇌ L-Valine [periplasm]
   Genes: phoE [ECH74115_0286] or ompF [ECH74115_1090] or ompC [ECH74115_3353]

260. Uracil transport via diffusion (extracellular to periplasm)
   Uracil [extracellular space] ⇌ Uracil [periplasm]
   Genes: phoE [ECH74115_0286] or ompF [ECH74115_1090] or ompC [ECH74115_3353]

261. Urea transport via diffusion (extracellular to periplasm)
   Urea [extracellular space] ⇌ Urea [periplasm]
   Genes: phoE [ECH74115_0286] or ompF [ECH74115_1090] or ompC [ECH74115_3353]

262. Xanthine transport via diffusion (extracellular to periplasm)
   Xanthine [extracellular space] ⇌ Xanthine [periplasm]
   Genes: phoE [ECH74115_0286] or ompF [ECH74115_1090] or ompC [ECH74115_3353]

263. XMP transport via diffusion (extracellular to periplasm)
   Xanthosine 5'-phosphate [extracellular space] ⇌ Xanthosine 5'-phosphate [periplasm]
   Genes: phoE [ECH74115_0286] or ompF [ECH74115_1090] or ompC [ECH74115_3353]

264. Xanthosine transport via diffusion (extracellular to periplasm)
   Xanthosine [extracellular space] ⇌ Xanthosine [periplasm]
   Genes: phoE [ECH74115_0286] or ompF [ECH74115_1090] or ompC [ECH74115_3353]

265. L-xylulose transport via diffusion (extracellular to periplasm)
   L-Xylulose [extracellular space] ⇌ L-Xylulose [periplasm]
   Genes: phoE [ECH74115_0286] or ompF [ECH74115_1090] or ompC [ECH74115_3353]

266. D-xylose transport via diffusion (extracellular to periplasm)
   D-Xylose [extracellular space] ⇌ D-Xylose [periplasm]
   Genes: phoE [ECH74115_0286] or ompF [ECH74115_1090] or ompC [ECH74115_3353]

267. Zinc (Zn+2) transport via diffusion (extracellular to periplasm)
   Zinc [extracellular space] ⇌ Zinc [periplasm]
   Genes: phoE [ECH74115_0286] or ompF [ECH74115_1090] or ompC [ECH74115_3353]

268. Putrescine transport via diffusion (extracellular to periplasm)
   Putrescine [extracellular space] ⇌ Putrescine [periplasm]
   Genes: phoE [ECH74115_0286] or ompF [ECH74115_1090] or ompC [ECH74115_3353]

269. Pyridoxamine transport via diffusion (extracellular)
   Pyridoxamine [extracellular space] ⇌ Pyridoxamine [periplasm]
   Genes: ompC [ECH74115_3353] or ompF [ECH74115_1090] or phoE [ECH74115_0286]

270. Pyridoxine transport via diffusion (extracellular)
   Pyridoxine [extracellular space] ⇌ Pyridoxine [periplasm]
   Genes: ompC [ECH74115_3353] or ompF [ECH74115_1090] or phoE [ECH74115_0286]

271. D-arabinose transport via diffusion (extracellular to periplasm)
   D Arabinose [extracellular space] ⇌ D Arabinose [periplasm]
   Genes: phoE [ECH74115_0286] or ompF [ECH74115_1090] or ompC [ECH74115_3353]

Subsystem: Transport, Outer Membrane Porin